Regulator: SHH
Type: protein
Organism: Homo sapiens
Identifier: Q15465
Protein name: Sonic hedgehog protein

Targets:
1. SHH up-regulates AKT (protein family) (indirect). PMID 17688959
2. SHH up-regulates AKT1 (indirect). PMID 17688959
3. SHH up-regulates the activity of GLI2 (indirect). PMID 16880529
4. SHH up-regulates MYF5 (indirect). PMID 18662193
5. SHH up-regulates MYOD1 (indirect). PMID 18662193
6. SHH up-regulates the activity of SMO (indirect). PMID 16885213
7. SHH down-regulates CP by binding. PMID 15618519, PMID 9811851, PMID 17419683, PMID 14556242
8. SHH down-regulates the activity of PTCH1 by binding. PMID 14556242, PMID 15618519, PMID 9811851
9. SHH down-regulates the activity of PTCH2 by binding. PMID 9811851